Regulon: SCO1410 regulon
Organism: Streptomyces coelicolor A3(2)
Source: RegPrecise 3
Regulator type: Transcription factor
Size: 10 genes in 4 operons
Method: comparative genomics reconstruction; positions are relative to the first gene's start codon
Regulator family: GntR/Others
Regulator locus tag: SCO1410
Regulog: SCO1410 - Streptomycetaceae

Regulated operons:
Operon SCO1410
  Site: GATCGTTCAACGATC at -65 (score 5.7)
  SCO1410: Transcriptional regulator, GntR family
Operon COG2814-COG4336
  Site: GATCGTTGAACGATC at -87 (score 5.7)
  COG2814 (SCO1411): Major facilitator superfamily transporter
  COG4336 (SCO1412): hypothetical protein possibly connected to lactam utilization and allophanate hydrolase
Operon COG1540-alhA-alhB
  Sites: GATCGTTGAACGATC at -150 (score 5.7); GATCGTTCAACGATC at -30 (score 5.7)
  COG1540 (SCO0441): Uncharacterized proteins, homologs of lactam utilization protein B
  alhA (SCO0442): Putative allophanate hydrolase 2, subunit 1 (EC 3.5.1.54)
  alhB (SCO0443): Putative allophanate hydrolase 2, subunit 2 (EC 3.5.1.54)
Operon SCF51A.18c-SCF51A.17c-pcp-SCF51A.15c
  Sites: GATCGTTGAACGATC at -251 (score 5.7); GATCGTTCAACGATC at -131 (score 5.7)
  SCF51A.18c (SCO0440): FIG015373: Membrane protein
  SCF51A.17c (SCO0439): FIG001614: Membrane protein
  pcp (SCO0438): Pyrrolidone-carboxylate peptidase (EC 3.4.19.3)
  SCF51A.15c (SCO0437): conserved hypothetical protein SCF51A.15c
